Organism: Plasmodium falciparum 3D7
Source: Malaria Parasite Metabolic Pathways (MPMP)

Proteins in the map:
- merozoite surface protein 1 MSP-1: PF3D7_0930300 (merozoite surface protein 1)
- merozoite surface protein 3. MSP-3: PF3D7_1035400 (merozoite surface protein 3)
- merozoite surface protein 6, MSP-6: PF3D7_1035500 (merozoite surface protein 6)
- merozoite surface protein 7, MSP-7: PF3D7_1335100 (merozoite surface protein 7)
- merozoite surface protein 9. MSP-9: PF3D7_1228600 (merozoite surface protein 9)

Pathway name: MSP1 as an anchor in merozoite invasion

Category: Cell-Cell Interactions > Invasion
